L-arginine biosynthesis in Corynebacterium diphtheriae (strain ATCC 700971 / NCTC 13129 / Biotype gravis)

Class: Amino-acid biosynthesis

Regulator: Arginine repressor, gene argR (DIP1172), UniProt Q6NHG5
  Location: Cytoplasm
  Function: Regulates arginine biosynthesis genes.

Sub-pathway: L-ornithine and N-acetyl-L-glutamate from L-glutamate and N(2)-acetyl-L-ornithine (cyclic)
Step 1 of 1: Arginine biosynthesis bifunctional protein ArgJ, gene argJ (DIP1168), UniProt P62059, EC 2.3.1.35, 2.3.1.1
  N(2)-acetyl-L-ornithine + L-glutamate = N-acetyl-L-glutamate + L-ornithine [RHEA:15349]
  L-glutamate + acetyl-CoA = N-acetyl-L-glutamate + CoA + H(+) [RHEA:24292]
  Location: Cytoplasm
  Function: Catalyzes two activities which are involved in the cyclic version of arginine biosynthesis: the synthesis of N-acetylglutamate from glutamate and acetyl-CoA as the acetyl donor, and of ornithine by transacetylation between N(2)-acetylornithine and glutamate.
  Evidence for the pathway: by sequence model

Sub-pathway: N(2)-acetyl-L-ornithine from L-glutamate
Step 1 of 4: Arginine biosynthesis bifunctional protein ArgJ, gene argJ (DIP1168), UniProt P62059, EC 2.3.1.35, 2.3.1.1
  N(2)-acetyl-L-ornithine + L-glutamate = N-acetyl-L-glutamate + L-ornithine [RHEA:15349]
  L-glutamate + acetyl-CoA = N-acetyl-L-glutamate + CoA + H(+) [RHEA:24292]
  Location: Cytoplasm
  Evidence for the pathway: by sequence model
Step 2 of 4: Acetylglutamate kinase, gene argB (DIP1169), UniProt Q6NHG8, EC 2.7.2.8
  N-acetyl-L-glutamate + ATP = N-acetyl-L-glutamyl 5-phosphate + ADP [RHEA:14629]
  Location: Cytoplasm
  Evidence for the pathway: by sequence model
Step 3 of 4: N-acetyl-gamma-glutamyl-phosphate reductase, gene argC (DIP1167), UniProt Q6NHH0, EC 1.2.1.38
  N-acetyl-L-glutamate 5-semialdehyde + phosphate + NADP(+) = N-acetyl-L-glutamyl 5-phosphate + NADPH + H(+) [RHEA:21588]
  Location: Cytoplasm
  Evidence for the pathway: by sequence model

Sub-pathway: carbamoyl phosphate from bicarbonate
Step 1 of 1: Carbamoyl phosphate synthase small chain, gene carA (DIP1332), UniProt Q6NH15, EC 6.3.5.5
  hydrogencarbonate + L-glutamine + 2 ATP + H2O = carbamoyl phosphate + L-glutamate + 2 ADP + phosphate + 2 H(+) [RHEA:18633]
  L-glutamine + H2O = L-glutamate + NH4(+) [RHEA:15889]
  Evidence for the pathway: by sequence model

Sub-pathway: L-arginine from L-ornithine and carbamoyl phosphate
Step 1 of 3: Ornithine carbamoyltransferase, gene argF (DIP1171), UniProt Q6NHG6, EC 2.1.3.3
  carbamoyl phosphate + L-ornithine = L-citrulline + phosphate + H(+) [RHEA:19513]
  Location: Cytoplasm
  Evidence for the pathway: by sequence model
Step 2 of 3: Argininosuccinate synthase, gene argG (DIP1173), UniProt P61521, EC 6.3.4.5
  L-citrulline + L-aspartate + ATP = 2-(N(omega)-L-arginino)succinate + AMP + diphosphate + H(+) [RHEA:10932]
  Location: Cytoplasm
  Evidence for the pathway: by sequence model
Step 3 of 3: Argininosuccinate lyase, gene argH (DIP1174), UniProt Q6NHG4, EC 4.3.2.1
  2-(N(omega)-L-arginino)succinate = fumarate + L-arginine [RHEA:24020]
  Location: Cytoplasm
  Evidence for the pathway: by sequence model
